Curated chemical-gene interactions, Comparative Toxicogenomics Database
Organism: Homo sapiens

The compound binds to protein:
- KCNH2 (PMID 34058295)

Compound: sarafloxacin (MeSH C047224)
